Betaine biosynthesis, choline => betaine
KEGG module M00555
Class: Pathway modules > Amino acid metabolism > Serine and threonine metabolism

Reaction steps
Step 1: Choline => Betaine aldehyde. Choline + Acceptor <=> Betaine aldehyde + Reduced acceptor (R01025, EC 1.1.99.1); catalysed by choline dehydrogenase (betA, CHDH, K00108). Genes: human CHDH; E. coli betA. Alternatively: Choline + NAD+ <=> Betaine aldehyde + NADH + H+ (R08557, EC 1.1.1.1); catalysed by choline dehydrogenase (gbsB, K11440). Alternatively: Choline + NADP+ <=> Betaine aldehyde + NADPH + H+ (R08558, EC 1.1.1.1); catalysed by choline dehydrogenase (gbsB, K11440). Alternatively: Choline + Oxygen + 2 Reduced ferredoxin + 2 H+ <=> Betaine aldehyde + 2 H2O + 2 Oxidized ferredoxin (R07409, EC 1.14.15.7); catalysed by choline monooxygenase (CMO, K00499). Genes: Arabidopsis AT4G29890. Alternatively: Choline + Oxygen <=> Betaine aldehyde + Hydrogen peroxide (R01022, EC 1.1.3.17); catalysed by choline oxidase (codA, K17755).
Step 2: Betaine aldehyde => Betaine. Betaine aldehyde + NAD+ + H2O <=> Betaine + NADH + 2 H+ (R02565, EC 1.2.1.8); catalysed by betaine-aldehyde dehydrogenase (betB, gbsA, K00130), aldehyde dehydrogenase family 7 member A1 (ALDH7A1, K14085). Genes: human ALDH7A1; Arabidopsis ALDH10A8, ALDH10A9, ALDH7B4; E. coli betB. Alternatively: Betaine aldehyde + NADP+ + H2O <=> Betaine + NADPH + 2 H+ (R02566, EC 1.2.1.8); catalysed by betaine-aldehyde dehydrogenase (betB, gbsA, K00130), aldehyde dehydrogenase family 7 member A1 (ALDH7A1, K14085). Genes: human ALDH7A1; Arabidopsis ALDH10A8, ALDH10A9, ALDH7B4; E. coli betB. Alternatively: Betaine aldehyde + Oxygen + H2O <=> Betaine + Hydrogen peroxide (R08211, EC 1.1.3.17); catalysed by choline oxidase (codA, K17755).

Required orthologs, block by block
Step 1: choline oxidase (codA, K17755) or [[choline dehydrogenase (betA, CHDH, K00108) or choline dehydrogenase (gbsB, K11440) or choline monooxygenase (CMO, K00499)], then [betaine-aldehyde dehydrogenase (betB, gbsA, K00130) or aldehyde dehydrogenase family 7 member A1 (ALDH7A1, K14085)]]

Logical definition
(K17755,((K00108,K11440,K00499) (K00130,K14085)))

Pathways
  Glycine, serine and threonine metabolism (map00260)
  One carbon pool by folate (map00670)
  Metabolic pathways (map01100)

References
  Boch J et al. Synthesis of the osmoprotectant glycine betaine in Bacillus subtilis: characterization of the gbsAB genes. J Bacteriol 178:5121-9 (1996) PMID:8752328
